# NmlR regulon

Organism: Vibrio angustum S14
Source: RegPrecise 3
Regulator type: Transcription factor
Regulation mode: activator
Size: 1 genes in 1 operons
Method: comparative genomics reconstruction; positions are relative to the first gene's start codon

Regulated operons:
- pcaC. Site: CTTAGAGTGAACTCTAAC at -58 (score 6.5). Genes: pcaC (VAS14_13094): 4-carboxymuconolactone decarboxylase (EC 4.1.1.44).

Biological process: Carbonyl stress response
Effector: Diamide
Regulator family: MerR
Regulator locus tag: VAS14_13099
Regulog: NmlR - Vibrionales
